# Cbei_4343 regulon

Organism: Clostridium beijerincki NCIMB 8052
Source: RegPrecise 3
Regulator type: Transcription factor
Size: 3 genes in 1 operons
Method: comparative genomics reconstruction; positions are relative to the first gene's start codon

Regulated operons:
- Cbei_4343-BH0652-BH0653. Site: TGTTCATACTGTATATATTGTATATATACAGTATGAACA at -60 (score 8.8). Genes: Cbei_4343: Transcriptional regulator, GntR family; BH0652 (Cbei_4342): ABC-type multidrug transport system, ATPase component; BH0653 (Cbei_4341): ABC-type multidrug transport system, permease component.

Biological process: Multidrug resistance; Multidrug efflux
Regulator family: GntR/Others
Regulator locus tag: Cbei_4343
Regulog: Cbei_4343 - Clostridia-1
